# Ferrous iron transport protein B (feoB, PA4358)

Organism: Pseudomonas aeruginosa PAO1
Location: Cell inner membrane; Multi-pass membrane protein
General function: Involved in GTP binding
Specific function: GTP-driven Fe(2+) uptake system

## Metabolites
Adenosine triphosphate; ADP; Hydrogen ion; Iron; Phosphate; Water

## Gene Ontology
Component: cell part; integral to membrane; intrinsic to membrane; membrane part
Function: binding; cation transmembrane transporter activity; di-, tri-valent inorganic cation transmembrane transporter activity; ferrous iron transmembrane transporter activity; GTP binding; guanyl nucleotide binding; guanyl ribonucleotide binding; inorganic cation transmembrane transporter activity; ion transmembrane transporter activity; iron ion transmembrane transporter activity; nucleoside binding; nucleotide binding; purine nucleotide binding; substrate-specific transmembrane transporter activity; transmembrane transporter activity; transporter activity
Process: cation transport; establishment of localization; ferrous iron transport; ion transport; iron ion transport; metal ion transport; transition metal ion transport; transport